Pathway figure: Wnt/Beta-Catenin Signaling Pathway in Pediatric Tumors: Implications for Diagnosis and Treatment
Paper: Wnt/β-Catenin Signaling Pathway in Pediatric Tumors: Implications for Diagnosis and Treatment. Sahar Choudhary, et al. Children (Basel). 2024 Jun;11(6). PMC11201634, F2
Possible Homo sapiens genes, matched automatically to the figure's text: LRP5, LRP6, GSK3B, APC, CTNNB1

Caption: This figure demonstrates the role of the Wnt signaling pathway associated with numerous cancer hallmarks that contribute to cancer development and other signaling networks
